Reaction catalysed:
- beta-D-glucosyl-(1->3)-D-glucose + phosphate = alpha-D-glucose 1-phosphate + D-glucose
Rhea reactions: beta-D-glucosyl-(1->3)-D-glucose + phosphate = alpha-D-glucose 1-phosphate + D-glucose (RHEA:16617)

This is EC 2.4.1.31, laminaribiose phosphorylase.
Class: Transferases (EC 2.-.-.-) > Glycosyltransferases (EC 2.4.-.-) > Hexosyltransferases (EC 2.4.1.-)
Comments:
- Also acts on 1,3-beta-D-oligoglucans.
- Differs in specificity from EC 2.4.1.30 and EC 2.4.1.97.
